An enzyme

[Reaction]
sophoraflavanone B + [reduced NADPH---hemoprotein reductase] + O2 = leachianone G + [oxidized NADPH---hemoprotein reductase] + H2O

[Reactions in KEGG]
Sophoraflavanone B + [Reduced NADPH---hemoprotein reductase] + Oxygen <=> Leachianone G + [Oxidized NADPH---hemoprotein reductase] + H2O (R08922)

[Substrates]
sophoraflavanone B; [reduced NADPH---hemoprotein reductase]; O2

[Products]
leachianone G; [oxidized NADPH---hemoprotein reductase]; H2O

The enzyme described above: 8-dimethylallylnaringenin 2'-hydroxylase
EC 1.14.14.142
Class: Oxidoreductases > Acting on paired donors, with incorporation or reduction of molecular oxygen > With reduced flavin or flavoprotein as one donor, and incorporation of one atom of oxygen into the other donor
Systematic name: sophoraflavanone-B,[reduced NADPH---hemoprotein reductase]:oxygen oxidoreductase (2'-hydroxylating)
Also called: 8-DMAN 2'-hydroxylase

[Comment]
A membrane-bound cytochrome P-450 (heme-thiolate) protein that is associated with the endoplasmic reticulum [1,2]. This enzyme is specific for sophoraflavanone B as substrate. Along with EC 2.5.1.70 (naringenin 8-dimethylallyltransferase) and EC 2.5.1.71 (leachianone G 2''-dimethylallyltransferase), this enzyme forms part of the sophoraflavanone G biosynthetic pathway.

[History]
EC 1.14.14.142 created 2007 asEC 1.14.13.103, transferred 2018 to EC 1.14.14.142

[References]
Yamamoto H et al. 8-dimethylallylnaringenin 2'-hydroxylase, the crucial cytochrome P450 mono-oxygenase for lavandulylated flavanone formation in Sophora flavescens cultured cells. Phytochemistry 58:671-6 (2001) PMID:11672730
Zhao P et al. Characterization of leachianone G 2"-dimethylallyltransferase, a novel prenyl side-chain elongation enzyme for the formation of the lavandulyl group of sophoraflavanone G in Sophora flavescens Ait. cell suspension cultures. Plant Physiol 133:1306-13 (2003) PMID:14551337
